Relations of Homo sapiens USP7 in Comparative Toxicogenomics Database, through Pathway Commons
This database curates links between chemicals and genes. Its gene-to-gene pairs are inferred by rule, often only because both genes are linked to the same chemical, so the cited papers may not show a direct effect.

USP7 changes the state of CASP3 [PMID 32802178]; PARP1 [PMID 32802178].
USP7 controls expression of MCL1 [PMID 32802178].
USP7 has its expression controlled by INS [PMID 28628672].
USP7 has its state changed by AQP7 [PMID 11972053, 32406909]; AQP9 [PMID 11972053, 19341753, 32406909]; AS3MT [PMID 28537708, 32406909]; CTSL [PMID 23968587, 32406909]; GSTO1 [PMID 16930657, 32406909]; OGA; PNP [PMID 12928150, 19248796, 32406909]; SLCO1B1 [PMID 16479312, 32406909].
USP7 is affected by 17beta-estradiol [PMID 23019147]; 2,4,6-tribromophenol [PMID 31675489]; 3,3',5,5'-tetrabromobisphenol A [PMID 31675489]; 3-isobutyl-1-methyl-7H-xanthine [PMID 28628672]; 4,4'-sulfonyldiphenol [PMID 28628672]; Arsenic [PMID 25304211, 32802178]; Bisphenol B [PMID 34186270]; Cuprizon [PMID 34122009]; FR900359 [PMID 37730182]; N-benzyloxycarbonyl-L-leucyl-L-leucyl-L-leucinal [PMID 32802178]; Resveratrol [PMID 23557933]; aflatoxin B1 [PMID 21641981, 30157460]; aristolochic acid A [PMID 33212167]; arsenite(3-) [PMID 32406909]; azoxystrobin [PMID 33512557]; benzo[a]pyrene [PMID 32802178]; benzo[a]pyrene diol epoxide I [PMID 19150397]; bisphenol A [PMID 31601247, 37567409]; bisphenol F [PMID 34186270]; butanal [PMID 26079696]; caffeine [PMID 35688186]; cisplatin [PMID 27594783]; cytarabine [PMID 19194470]; dexamethasone [PMID 28628672]; dimethylarsinic acid [PMID 17720352].
USP7 is affected by doxorubicin [PMID 29803840]; enzyme inhibitor [PMID 23301498]; ethyl methanesulfonate [PMID 23649840]; formaldehyde [PMID 23649840]; fulvestrant [PMID 31601247]; haloperidol [PMID 34122009]; hydrogen peroxide [PMID 20044591]; indometacin [PMID 28628672]; ivermectin [PMID 32959892]; menadione [PMID 20044591]; methylmercury chloride [PMID 28001369]; picoxystrobin [PMID 33512557]; pinosylvin [PMID 23333577]; pyrimidifen [PMID 33512557]; ribonucleotide; rotenone [PMID 33512557]; sirolimus [PMID 32802178]; sunitinib [PMID 31533062]; testosterone [PMID 33359661]; trichostatin A [PMID 28542535]; valproic acid [PMID 25979313, 28001369, 29154799]; wortmannin [PMID 32802178].
USP7 is in a complex with G3BP1.